Curated chemical-gene interactions, Comparative Toxicogenomics Database
Organism: Rattus norvegicus

Effects on cell and tissue processes:
- [Soot affects regulation of metabolic process] which results in decreased abundance of the compound, in Serum (PMID 31437482)

Compound: 14,15-dihydroxyeicosatrienoic acid (MeSH C107016)
